starch degradation locus of Xanthomonas campestris pv. campestris (PUL0365)

Experimentally studied polysaccharide utilization locus (dbCAN-PUL).
Substrate: starch
Direction: degradation
Organism: Xanthomonas campestris pv. campestris
Genome: AE008922.1, 2926204-2941997
Loci: XCC2464-XCC2471
Evidence: RT-PCR
PMID: 17311090
CAZyme families: GH13_2,GH13_23,GH78,GH97
Paper: Plant carbohydrate scavenging through tonB-dependent receptors: a feature shared by phytopathogenic and aquatic bacteria. 17311090, PLoS One. 2007 Feb 21;2(2):e224. doi: 10.1371/journal.pone.0000224.

TonB-dependent receptors (TBDRs) are outer membrane proteins mainly known for the active transport of iron siderophore complexes in Gram-negative bacteria. Analysis of the genome of the phytopathogenic bacterium Xanthomonas campestris pv. campestris (Xcc), predicts 72 TBDRs. Such an overrepresentation is common in Xanthomonas species but is limited to only a small number of bacteria. Here, we show that one Xcc TBDR transports sucrose with a very high affinity, suggesting that it might be a sucrose scavenger. This TBDR acts with an inner membrane transporter, an amylosucrase and a regulator to utilize sucrose, thus defining a new type of carbohydrate utilization locus, named CUT locus, involving a TBDR for the transport of substrate across the outer membrane. This sucrose CUT locus is required for full pathogenicity on Arabidopsis, showing its importance for the adaptation to host plants. A systematic analysis of Xcc TBDR genes and a genome context survey suggested that several Xcc TBDRs belong to other CUT loci involved in the utilization of various plant carbohydrates. Interestingly, several Xcc TBDRs and CUT loci are conserved in aquatic bacteria such as Caulobacter crescentus, Colwellia psychrerythraea, Saccharophagus degradans, Shewanella spp., Sphingomonas spp. or Pseudoalteromonas spp., which share the ability to degrade a wide variety of complex carbohydrates and display TBDR overrepresentation. We therefore propose that TBDR overrepresentation and the presence of CUT loci designate the ability to scavenge carbohydrates. Thus CUT loci, which seem to participate to the adaptation of phytopathogenic bacteria to their host plants, might also play a very important role in the biogeochemical cycling of plant-derived nutrients in marine environments. Moreover, the TBDRs and CUT loci identified in this study are clearly different from those characterized in the human gut symbiont Bacteroides thetaiotaomicron, which allow glycan foraging, suggesting a convergent evolution of TBDRs in Proteobacteria and Bacteroidetes.

Genes in order:

XCC2464, 1-1134 (+): transcription factor, LacI,DBD-SUPERFAMILY + 0036955
XCC2465 (cgt), 1335-3113 (-): CAZyme, GH13_2
XCC2466 (suc1), 3008-4486 (-): transporter, TC 2.A.2.6.3
XCC2467, 4483-6804 (-): CAZyme, GH78
XCC2468 (aglA), 6918-8996 (+): CAZyme, GH97
XCC2469 (btuB), 9254-12082 (+): transporter, TC 1.B.14.12.1
XCC2470, 12876-13856 (-): IS1479 transposase
XCC2471 (aglA), 14178-15794 (-): CAZyme, GH13_23